PsrA regulon
Chromohalobacter salexigens DSM 3043, RegPrecise 3

Biological process: Fatty acid degradation
Effector: Oleate
Regulator family: TetR
Regulator locus tag: Csal_2069
Regulog: PsrA - Oceanospirillales/Alteromonadales
Regulator type: Transcription factor
Regulation mode: repressor
Size: 13 genes in 11 operons
Method: comparative genomics reconstruction; positions are relative to the first gene's start codon

Regulated operons:
Operon fadL
  Site: ATTAAAACAAACGTTTGCTC at -132 (score 5)
  fadL (Csal_3004): Long-chain fatty acid transport protein
Operon acdH3
  Sites: AATCAAACGAACGCTTGACT at -101 (score 5); TTTCAAACGCATGTTTGATG at -61 (score 5.6)
  acdH3 (Csal_2431): acyl-CoA dehydrogenase-like protein
Operon fadH
  Site: GTTCATACAGTTGTTTGAAA at -61 (score 5.3)
  fadH (Csal_0879): 2,4-dienoyl-CoA reductase [NADPH] (EC 1.3.1.34)
Operon etfB-etfA
  Sites: TTTTAAACGGTTGTTTGATT at -246 (score 5.7); TATCAAACGCTTGAATGAAT at -65 (score 5)
  etfB (Csal_1613): Electron transfer flavoprotein, beta subunit
  etfA (Csal_1614): Electron transfer flavoprotein, alpha subunit
Operon fadE
  Site: ATTCAAACGCTCGTTAGAAT at -39 (score 5.6)
  fadE (Csal_1510): Acyl-CoA dehydrogenase, short-chain specific (EC 1.3.99.2)
Operon Csal_2644
  Site: ATTCACACATACGTTTGCAT at -36 (score 5)
  Csal_2644: acyl-CoA dehydrogenase-like protein
Operon scp
  Site: TATGAAACATTTGTTTGAAA at -59 (score 5.7)
  scp (Csal_1939): Sterol-binding domain protein
Operon fadD
  Site: TTTTAATCGTCTGTTTTAAT at -249 (score 5.1)
  fadD (Csal_1468): Long-chain-fatty-acid--CoA ligase (EC 6.2.1.3)
Operon fadB-fadA
  Site: ATTCAAACGATTGTATGAAA at -108 (score 6)
  fadB (Csal_2393): Enoyl-CoA hydratase (EC 4.2.1.17) / Delta(3)-cis-delta(2)-trans-enoyl-CoA isomerase (EC 5.3.3.8) / 3-hydroxyacyl-CoA dehydrogenase (EC 1.1.1.35) / 3-hydroxybutyryl-CoA epimerase (EC 5.1.2.3)
  fadA (Csal_2392): 3-ketoacyl-CoA thiolase (EC 2.3.1.16) @ Acetyl-CoA acetyltransferase (EC 2.3.1.9)
Operon etfD
  Site: AATCAAACAACCGTTTAAAA at -127 (score 5.7)
  etfD (Csal_1612): Electron transfer flavoprotein-ubiquinone oxidoreductase (EC 1.5.5.1)
Operon psrA
  Site: TTTTAAACATTCGTTTATTC at -36 (score 4.9)
  psrA (Csal_2069): Predicted transcriptional regulator for fatty acid degradation PsrA, TetR family
